Biphenyl (cpd03994) in ModelSEED biochemistry

formula C12H10, charge 0, mass 154.0; SMILES c1ccc(-c2ccccc2)cc1; InChIKey ZUOUZKKEUPVFJK-UHFFFAOYSA-N

Synonyms: 1,1'-Biphenyl; 1,1'-Diphenyl; 1,1'-biphenyl; E230; Phenylbenzene

KEGG C06588; MetaCyc BIPHENYL; ChEBI 17097

Consumed in:
- NADH + O2 + H+ + Biphenyl => NAD + cis-2,3-Dihydro-2,3-dihydroxybiphenyl (rxn03575, EC 1.14.12.18)
- NADPH + O2 + H+ + Biphenyl => NADP + cis-2,3-Dihydro-2,3-dihydroxybiphenyl (rxn03576, EC 1.14.12.18)